Type: complex
Organism: Homo sapiens

Curated causal relations that act on it:
1. acetylcholine (small molecule) up-regulates the activity of [this complex] by chemical activation.
  Evidence (PMID 25460185; Homo sapiens, neuron): Neuronal nicotinic acetylcholine receptors (nAChRs) are a heterogeneous family of pentameric ligand-gated cation channels that are expressed throughout the brain and involved in a wide range of physiological and pathophysiological processes. The nAChR subtypes share a common basic structure, but their biophysical and pharmacological properties depend on their subunit composition, which is therefore central to understanding their function in the nervous system and discovering new subtype selective drugs.The variety of subtypes in the mammalian nervous system, is mainly due to the diversity of the possible combinations of the eleven neuronal subunits (all but α8) expressed in this animal class. nAChR subtypes can be divided into two main classes: 1) αBgtx-sensitive subtypes which can be homomeric or heteromeric, and are made up of the α7, α9 and α10 subunits; and 2) αBtgx-insensitive receptors, which are heteromeric combinations of α2–6 and β2–4 subunits that bind nicotine with high affinity but not αBgtx (Fig. 1B)
2. nicotine (small molecule) up-regulates the activity of [this complex] by chemical activation.
  Evidence (PMID 25460185; Homo sapiens, neuron): Neuronal nicotinic acetylcholine receptors (nAChRs) are a heterogeneous family of pentameric ligand-gated cation channels that are expressed throughout the brain and involved in a wide range of physiological and pathophysiological processes. The nAChR subtypes share a common basic structure, but their biophysical and pharmacological properties depend on their subunit composition, which is therefore central to understanding their function in the nervous system and discovering new subtype selective drugs.The variety of subtypes in the mammalian nervous system, is mainly due to the diversity of the possible combinations of the eleven neuronal subunits (all but α8) expressed in this animal class. nAChR subtypes can be divided into two main classes: 1) αBgtx-sensitive subtypes which can be homomeric or heteromeric, and are made up of the α7, α9 and α10 subunits; and 2) αBtgx-insensitive receptors, which are heteromeric combinations of α2–6 and β2–4 subunits that bind nicotine with high affinity but not αBgtx (Fig. 1B)
3. CHRNA3 (Neuronal acetylcholine receptor subunit alpha-3) is a component of [this complex].
  Evidence (PMID 25460185; Homo sapiens, neuron): Neuronal nicotinic acetylcholine receptors (nAChRs) are a heterogeneous family of pentameric ligand-gated cation channels that are expressed throughout the brain and involved in a wide range of physiological and pathophysiological processes. The nAChR subtypes share a common basic structure, but their biophysical and pharmacological properties depend on their subunit composition, which is therefore central to understanding their function in the nervous system and discovering new subtype selective drugs.The variety of subtypes in the mammalian nervous system, is mainly due to the diversity of the possible combinations of the eleven neuronal subunits (all but α8) expressed in this animal class. nAChR subtypes can be divided into two main classes: 1) αBgtx-sensitive subtypes which can be homomeric or heteromeric, and are made up of the α7, α9 and α10 subunits; and 2) αBtgx-insensitive receptors, which are heteromeric combinations of α2–6 and β2–4 subunits that bind nicotine with high affinity but not αBgtx (Fig. 1B)
4. CHRNA6 (Neuronal acetylcholine receptor subunit alpha-6) is a component of [this complex].
  Evidence (PMID 25460185; Homo sapiens, neuron): Neuronal nicotinic acetylcholine receptors (nAChRs) are a heterogeneous family of pentameric ligand-gated cation channels that are expressed throughout the brain and involved in a wide range of physiological and pathophysiological processes. The nAChR subtypes share a common basic structure, but their biophysical and pharmacological properties depend on their subunit composition, which is therefore central to understanding their function in the nervous system and discovering new subtype selective drugs.The variety of subtypes in the mammalian nervous system, is mainly due to the diversity of the possible combinations of the eleven neuronal subunits (all but α8) expressed in this animal class. nAChR subtypes can be divided into two main classes: 1) αBgtx-sensitive subtypes which can be homomeric or heteromeric, and are made up of the α7, α9 and α10 subunits; and 2) αBtgx-insensitive receptors, which are heteromeric combinations of α2–6 and β2–4 subunits that bind nicotine with high affinity but not αBgtx (Fig. 1B)
5. CHRNB2 (Neuronal acetylcholine receptor subunit beta-2) is a component of [this complex].
  Evidence (PMID 25460185; Homo sapiens, neuron): Neuronal nicotinic acetylcholine receptors (nAChRs) are a heterogeneous family of pentameric ligand-gated cation channels that are expressed throughout the brain and involved in a wide range of physiological and pathophysiological processes. The nAChR subtypes share a common basic structure, but their biophysical and pharmacological properties depend on their subunit composition, which is therefore central to understanding their function in the nervous system and discovering new subtype selective drugs.The variety of subtypes in the mammalian nervous system, is mainly due to the diversity of the possible combinations of the eleven neuronal subunits (all but α8) expressed in this animal class. nAChR subtypes can be divided into two main classes: 1) αBgtx-sensitive subtypes which can be homomeric or heteromeric, and are made up of the α7, α9 and α10 subunits; and 2) αBtgx-insensitive receptors, which are heteromeric combinations of α2–6 and β2–4 subunits that bind nicotine with high affinity but not αBgtx (Fig. 1B)
6. CHRNB3 (Neuronal acetylcholine receptor subunit beta-3) is a component of [this complex].
  Evidence (PMID 25460185; Homo sapiens, neuron): Neuronal nicotinic acetylcholine receptors (nAChRs) are a heterogeneous family of pentameric ligand-gated cation channels that are expressed throughout the brain and involved in a wide range of physiological and pathophysiological processes. The nAChR subtypes share a common basic structure, but their biophysical and pharmacological properties depend on their subunit composition, which is therefore central to understanding their function in the nervous system and discovering new subtype selective drugs.The variety of subtypes in the mammalian nervous system, is mainly due to the diversity of the possible combinations of the eleven neuronal subunits (all but α8) expressed in this animal class. nAChR subtypes can be divided into two main classes: 1) αBgtx-sensitive subtypes which can be homomeric or heteromeric, and are made up of the α7, α9 and α10 subunits; and 2) αBtgx-insensitive receptors, which are heteromeric combinations of α2–6 and β2–4 subunits that bind nicotine with high affinity but not αBgtx (Fig. 1B)

Regulated entity: Neuronal nicotinic acetylcholine receptor complex, alpha3-alpha6-beta2-beta3
Identifier: SIGNOR-C604
Members: CHRNB3, CHRNA3, CHRNB2, CHRNA6